Bucladesine
KEGG drug group DG00230

[Class]
* Cardiovascular agent
* DG01703  Cardiotonic

[Members]
* D07546  Bucladesine (INN)
* D01238  Bucladesine sodium (JAN)  <JP>

[Comment]
* ATC code: C01CE04
